Regulon: Rv1167c regulon
Species: Mycobacterium tuberculosis H37Rv
Database: Abasy Atlas
Regulator gene: transcriptional regulator

Activated targets (1):
- espE, ESX-1 secretion-associated protein EspE: weak evidence

Targets with no stated sign (7):
- wag31, cell wall synthesis protein Wag31: weak evidence
- atsA, arylsulfatase AtsA: weak evidence
- Rv1870c, hypothetical protein: weak evidence
- lipX, lipase LipX: weak evidence
- mshB, 1D-myo-inositol 2-acetamido-2-deoxy-alpha-D-glucopyranoside deacetylase: weak evidence
- Rv2307B, glycine-rich protein: weak evidence
- topA, DNA topoisomerase I: weak evidence
